KITLG (KIT ligand)
Signalling relations curated in SPIKE. Organism: Homo sapiens.

Downstream: KITLG activates (+) KIT by physical interaction [Blechman 1993, PMID 7680037] [Lev 1992, PMID 1375232]
Interacts with: KITLG [PMID 7680037]; KITLG [PMID 7680037]; KIT [PMID 1375232, 7680037]